pyruvate metabolism in Yersinia pestis CO92
Subsystem of iPC815, a genome-scale metabolic model of Yersinia pestis CO92. It holds 1 reaction and 1 gene.

1. Glyoxalase I; Ni-dependent, EC 4.4.1.5
   (R)-S-Lactoylglutathione ⇌ Reduced glutathione + Methylglyoxal  (cytosol)
   Genes: gloA [YPO2381]
   Rhea 19071, 19072; KEGG R02530; MetaNetX MNXR100355